SIGLEC9: innate immunity interactions
Curated in InnateDB. Organism: Homo sapiens.

PTPN6 interacts with SIGLEC9 (physical association). coimmunoprecipitation, neutrophil, blood, PMID 10887109; anti bait coimmunoprecipitation, T cell, T-lymphocyte cell line, PMID 15292262